Slurp1 (MGI:MGI:1930923)
Organism: Mus musculus
Type: Gene Ontology causal activity model

Annotated activities:
- Slurp1 acts causally upstream of or within locomotory behavior [PMID 24499735]
- Slurp1 acts causally upstream of or within negative regulation of cell migration [PMID 25168896]
- Slurp1 acts causally upstream of or within negative regulation of keratinocyte proliferation [PMID 24499735]
- Slurp1 acts causally upstream of or within neuromuscular process controlling posture [PMID 24499735]
- Slurp1 acts causally upstream of or within negative regulation of cell population proliferation [PMID 25168896]
- Slurp1 has protein binding; input Plau [PMID 25168896]